Organism: Enterobacter sp. (strain 638)

Sub-pathway: UMP from uracil
Step 1 of 1: Uracil phosphoribosyltransferase, gene upp (Ent638_2986), UniProt A4WD70, EC 2.4.2.9
  UMP + diphosphate = 5-phospho-alpha-D-ribose 1-diphosphate + uracil [RHEA:13017]
  Cofactors: Mg(2+)
  Regulation: Allosterically activated by GTP.
  Evidence for the pathway: by sequence model

Sub-pathway: UMP from uridine
Step 1 of 1: Uridine kinase, gene udk (Ent638_2680), UniProt A4WCB6, EC 2.7.1.48
  uridine + ATP = UMP + ADP + H(+) [RHEA:16825]
  cytidine + ATP = CMP + ADP + H(+) [RHEA:24674]
  Location: Cytoplasm
  Evidence for the pathway: by sequence model

Pathway: UMP biosynthesis via salvage pathway (pyrimidine metabolism) in Enterobacter sp. (strain 638).
